UQCC1: pathway-derived functional interactions
Reactome functional interaction network. Organism: Homo sapiens.

- UQCC1 is functionally linked, without direction, to [same complex, shared input] UQCC3.
- UQCC1 is functionally linked, without direction, to [same complex] MT-CYB, UQCC2, UQCC5, UQCC6.
- UQCC1 is functionally linked, without direction, to [shared input] UQCRB, UQCRQ.